L-proline biosynthesis in Methanosarcina barkeri (strain Fusaro / DSM 804)

Class: Amino-acid biosynthesis

Sub-pathway: L-glutamate 5-semialdehyde from L-glutamate
Step 1 of 2: Glutamate 5-kinase, gene proB (Mbar_A0481), UniProt Q46F79, EC 2.7.2.11
  L-glutamate + ATP = L-glutamyl 5-phosphate + ADP [RHEA:14877]
  Location: Cytoplasm
  Evidence for the pathway: by sequence model
Step 2 of 2: Gamma-glutamyl phosphate reductase, gene proA (Mbar_A0482), UniProt Q46F78, EC 1.2.1.41
  L-glutamate 5-semialdehyde + phosphate + NADP(+) = L-glutamyl 5-phosphate + NADPH + H(+) [RHEA:19541]
  Location: Cytoplasm
  Function: Catalyzes the NADPH-dependent reduction of L-glutamate 5-phosphate into L-glutamate 5-semialdehyde and phosphate. The product spontaneously undergoes cyclization to form 1-pyrroline-5-carboxylate.
  Evidence for the pathway: by sequence model
